ALK2 (SGD:S000000105)
GO-CAM causal activity model. Organism: Saccharomyces cerevisiae S288C.

Annotated activities:
- ALK2 acts in mitotic cell cycle [mutant phenotype: PMID 16855400]
- ALK2 has protein kinase activity; input ALK2 [direct assay: PMID 16855400]
Other statements:
- ALK2 has no recorded location [no data found: GO_REF:0000015]